L-Histidyl-tRNA(His)
KEGG compound C02988

Properties
  Formula: C16H24N3O11PR2(C5H8O6PR)n

Reactions
  ATP + L-Histidine + tRNA(His) <=> AMP + Diphosphate + L-Histidyl-tRNA(His) (R03655, EC 6.1.1.21)

Pathways
  Aminoacyl-tRNA biosynthesis (map00970)

Comment
  Generic compound in reaction hierarchy

Cross-references
  PubChem: 5897
